KIF9 (kinesin family member 9)
Signalling relations curated in SPIKE. Organism: Homo sapiens.

Upstream: MYC activates (+) KIF9 by transcription regulation. MYC putative target genes [Zeller 2006, PMID 17093053]